Caption: Integrated proteomic and metabolomic analyses of the flavonoid biosynthetic pathway. Red solid circles indicate up-regulation of DAMs, green solid circles indicate down-regulation of DAMs, and values on the right side represent the log2 fold change of DAMs (BRAC vs. LEAF). Heatmap represents the expression difference of DEPs and was generated based on the log2 fold change values (bracts vs. leaves). Detailed annotation information of these DEPs can be found in Table S4
Paper: Proteome and Metabolome Analyses of Albino Bracts in Davidia involucrata. Qinsong Liu, et al. Plants (Basel). 2025 Feb;14(4). PMC11858999, F9
Pathway figure: Integrated proteomic and metabolomic analyses of the flavonoid biosynthetic pathway
